Organism: Homo sapiens
General function: Involved in actin binding
Specific function: Troponin I is the inhibitory subunit of troponin, the thin filament regulatory complex which confers calcium-sensitivity to striated muscle actomyosin ATPase activity
Domains: Troponin (PF00992)

## Associated metabolites
Calcium

## Pathways
Acebutolol Action Pathway (SMP00296); Alprenolol Action Pathway (SMP00297); Amiodarone Action Pathway (SMP00665); Amlodipine Action Pathway (SMP00376); Arbutamine Action Pathway (SMP00664); Atenolol Action Pathway (SMP00298); Betaxolol Action Pathway (SMP00299); Bevantolol Action Pathway (SMP00668); Bisoprolol Action Pathway (SMP00300); Bopindolol Action Pathway (SMP00657); Bupranolol Action Pathway (SMP00670); Carteolol Action Pathway (SMP00658); Carvedilol Action Pathway (SMP00367); Diltiazem Action Pathway (SMP00359); Disopyramide Action Pathway (SMP00325); Dobutamine Action Pathway (SMP00662); Epinephrine Action Pathway (SMP00661); Esmolol Action Pathway (SMP00301); Felodipine Action Pathway (SMP00377); Flecainide Action Pathway (SMP00331); Fosphenytoin (Antiarrhythmic) Action Pathway (SMP00326); Ibutilide Action Pathway (SMP00332); Isoprenaline Action Pathway (SMP00663); Isradipine Action Pathway (SMP00378); Labetalol Action Pathway (SMP00368); Levobunolol Action Pathway (SMP00666); Lidocaine (Antiarrhythmic) Action Pathway (SMP00328); Metipranolol Action Pathway (SMP00667); Metoprolol Action Pathway (SMP00302); Mexiletine Action Pathway (SMP00329); Muscle/Heart Contraction (SMP00588); Nadolol Action Pathway (SMP00303); Nebivolol Action Pathway (SMP00366); Nifedipine Action Pathway (SMP00379); Nimodipine Action Pathway (SMP00380); Nisoldipine Action Pathway (SMP00381); Nitrendipine Action Pathway (SMP00382); Oxprenolol Action Pathway (SMP00304); Penbutolol Action Pathway (SMP00305); Phenytoin (Antiarrhythmic) Action Pathway (SMP00327); Pindolol Action Pathway (SMP00306); Practolol Action Pathway (SMP00669); Procainamide (Antiarrhythmic) Action Pathway (SMP00324); Propranolol Action Pathway (SMP00307); Quinidine Action Pathway (SMP00323); Sotalol Action Pathway (SMP00660); Timolol Action Pathway (SMP00659); Tocainide Action Pathway (SMP00330); Verapamil Action Pathway (SMP00375)

## References
PMID 15489334, PMID 16554811, PMID 8148383, PMID 10721725, PMID 12592607

Protein: Troponin I, fast skeletal muscle (gene TNNI2, UniProt P48788, HMDBP08060, locus 11p15.5); also called Troponin I, fast-twitch isoform